Mdfi: innate immunity interactions
Curated in InnateDB. Organism: Mus musculus.

Mdfi physically interacts with Ctnnb1 (physical interaction). anti tag coimmunoprecipitation, kidney cell line, PMID 17090604
Mdfi physically interacts with Lef1 (physical interaction). coimmunoprecipitation, epithelial cell, teratocarcinoma cell line, PMID 17090604; anti tag coimmunoprecipitation, kidney cell line, PMID 17090604